MNXR206203: reaction in the MetaNetX namespace

Reaction: PI(20:4(5Z,8Z,11Z,14Z)/0:0) [side 1] = PI(20:4(5Z,8Z,11Z,14Z)/0:0) [side 2]
Mass and charge balanced. Transport between compartments.
Compounds:
- PI(20:4(5Z,8Z,11Z,14Z)/0:0) (MNXM1511865; hmdb:HMDB0256523), C29H49O12P, charge 0, SMILES CCCCCC=CCC=CCC=CCC=CCCCC(=O)OCC(O)COP(=O)(O)OC1C(O)C(O)C(O)C(O)C1O

The same reaction in each source database:
- VMH PAILR_HSSECt: 1-Arachidonoylglycerophosphoinositol [cytosol] => 1-Arachidonoylglycerophosphoinositol [extracellular]
- VMH PAILR_HSt1e: 1-Arachidonoylglycerophosphoinositol [extracellular] => 1-Arachidonoylglycerophosphoinositol [cytosol]
